Organism: Vibrio campbellii (strain ATCC BAA-1116)

Sub-pathway: protein N(6)-(lipoyl)lysine from octanoyl-[acyl-carrier-protein]
Step 1 of 2: Octanoyltransferase, gene lipB (VIBHAR_01212), UniProt A7MY97, EC 2.3.1.181
  octanoyl-[ACP] + L-lysyl-[protein] = N(6)-octanoyl-L-lysyl-[protein] + holo-[ACP] + H(+) [RHEA:17665]
  Location: Cytoplasm
  Function: Catalyzes the transfer of endogenously produced octanoic acid from octanoyl-acyl-carrier-protein onto the lipoyl domains of lipoate-dependent enzymes. Lipoyl-ACP can also act as a substrate although octanoyl-ACP is likely to be the physiological substrate.
  Evidence for the pathway: by sequence model
Step 2 of 2: Lipoyl synthase, gene lipA (VIBHAR_01211), UniProt A7MY96, EC 2.8.1.8
  [[Fe-S] cluster scaffold protein carrying a second [4Fe-4S](2+) cluster] + N(6)-octanoyl-L-lysyl-[protein] + 2 oxidized [2Fe-2S]-[ferredoxin] + 2 S-adenosyl-L-methionine + 4 H(+) = [[Fe-S] cluster scaffold protein] + N(6)-[(R)-dihydrolipoyl]-L-lysyl-[protein] + 4 Fe(3+) + 2 hydrogen sulfide + 2 5'-deoxyadenosine + 2 L-methionine + 2 reduced [2Fe-2S]-[ferredoxin] [RHEA:16585]
  Cofactors: [4Fe-4S] cluster
  Location: Cytoplasm
  Evidence for the pathway: by sequence model

Pathway: protein lipoylation via endogenous pathway (protein modification) in Vibrio campbellii (strain ATCC BAA-1116).
